EC 6.3.2.11: carnosine synthase

Reaction catalysed:
- beta-alanine + L-histidine + ATP = carnosine + ADP + phosphate + H(+)
Other names: carnosine synthetase
Comments:
- This enzyme was thought to form AMP, but studies with highly purified enzyme proved that it forms ADP.
- Carnosine is a dipeptide that is present at high concentrations in skeletal muscle and the olfactory bulb of vertebrates.
- It is also found in the skeletal muscle of some invertebrates.
- The enzyme can also catalyze the formation of homocarnosine from 4-aminobutyrate and L-histidine, with much lower activity.
Class: Ligases (EC 6.-.-.-) > Forming carbon-nitrogen bonds (EC 6.3.-.-) > Acid--amino-acid ligases (peptide synthases) (EC 6.3.2.-)
Rhea reactions: beta-alanine + L-histidine + ATP = carnosine + ADP + phosphate + H(+) (RHEA:19297); 4-aminobutanoate + L-histidine + ATP = L-homocarnosine + ADP + phosphate + H(+) (RHEA:59568); beta-alanine + L-lysine + ATP = beta-alanyl-L-lysine + ADP + phosphate + H(+) (RHEA:59584); beta-alanine + L-ornithine + ATP = beta-alanyl-L-ornithine + ADP + phosphate + H(+) (RHEA:59588); beta-alanine + L-arginine + ATP = beta-alanyl-L-arginine + ADP + phosphate + H(+) (RHEA:59592)
Cofactors recorded on its proteins: Mg(2+) (3), Mn(2+) (3)

Swiss-Prot proteins (3 in 3 organisms):
- Gallus gallus (Chicken): CARNS1 (D3KCC4)
- Homo sapiens (Human): CARNS1 (A5YM72)
- Mus musculus (Mouse): Carns1 (Q6ZPS2)
